stage IV sporulation protein A
KEGG ortholog K06398
Symbol: spoIVA

[Functional classification]
  KEGG Orthology (KO) > Not Included in Pathway or Brite > Unclassified: signaling and cellular processes > Cell growth

[Genes in model organisms]
  Bacillus subtilis subsp. subtilis 168: spoIVA

[References]
  Roels S et al. Characterization of spoIVA, a sporulation gene involved in coat morphogenesis in Bacillus subtilis. J Bacteriol 174:575-85 (1992) PMID:1729246
  Catalano FA et al. Amino acids in the Bacillus subtilis morphogenetic protein SpoIVA with roles in spore coat and cortex formation. J Bacteriol 183:1645-54 (2001) PMID:11160095
